tRNA pseudouridine synthase B (truB, UniProt P60340)

Organism: Escherichia coli K-12
EC: 5.4.99.25

Reactions it takes part in
tRNA pseudouridine synthase B => tRNA pseudouridine synthase B

Function
Translation, ribosomal structure and biogenesis. Responsible for synthesis of pseudouridine from uracil- 55 in the psi GC loop of transfer RNAs.